Organism: Drosophila melanogaster

Components:
1. l(2)gl (Lethal(2) giant larvae protein, UniProt P08111)
2. dlg1 (MAGUK scaffold protein dlg1, UniProt P31007)
3. scrib (Protein lap4, UniProt Q7KRY7)

Evidence: biological system reconstruction evidence based on inference from background scientific knowledge used in manual assertion (ECO:0005547)
References: PMID 32665243, PMID 32414916

Complex: Scribble cell polarity complex
Complex Portal accession: CPX-2410
Also called: Scrib-Dlg complex; Scribble/Lgl/Dlg polarity protein complex

Evolutionarily conserved complex that acts as a key regulator of cell polarity and cell shape. It plays a major role in establishment, regulation, and maintenance of apicobasal polarity in epithelial cells. It localizes to the basolateral membrane in epithelial cells and is required for proper localization of the other PDZ protein complexes involved in apicobasal polarity and asymmetric cleavage: CRUMBS (CPX-2408) and PAR (CPX-2409).

Properties: The presence of l(2)gl in this complex has been questioned, it may instead work in parallel with scrib-dlg1 to antagonize apical determinants

Gene Ontology: establishment or maintenance of cell polarity (GO:0007163)